Variant: CYP11A1 deficiency
KEGG variant 1583v1, Homo sapiens
Type: Loss of function
Gene: CYP11A1  cholesterol side-chain cleavage enzyme, mitochondrial isoform a precursor

## Variations
- mutations; OmimVar: 118485

## Networks
- Steroid hormone biosynthesis (nt06019)

## Diseases
- Adrenal insufficiency, congenital, with 46XY sex reversal, partial or complete (H02314)

## References
- al Kandari H et al. Homozygous mutation of P450 side-chain cleavage enzyme gene (CYP11A1) in 46, XY patient with adrenal insufficiency, complete sex reversal, and agenesis of corpus callosum. J Clin Endocrinol Metab 91:2821-6 (2006) PMID:16705068
